Organism: Homo sapiens

Complexes listed under this subunit:
1. [this subunit] x2 [PDB; PDB:6lbg]

Subunit: OR51B2